# Glycine, serine and threonine metabolism (pae00260)

Organism: Pseudomonas aeruginosa PAO1
Source: PAMDB

## Proteins
Aminomethyltransferase (gcvT, PA5215); Aspartate-semialdehyde dehydrogenase (asd, PA3117); Betaine aldehyde dehydrogenase (betB, PA5373); CDP-diacylglycerol--serine O-phosphatidyltransferase (pssA, PA4693); Choline dehydrogenase (betA, PA5372); D-3-phosphoglycerate dehydrogenase (serA, PA0316); D-serine dehydratase (dsdA, PA3357); Glycerate kinase 2 (garK, PA1052); Glycine cleavage system H protein (gcvH, PA5214); Glycine dehydrogenase [decarboxylating] (gcvP, PA5213); Homoserine kinase (thrB, PA5495); L-serine dehydratase 1 (sdaA, PA2443); L-serine dehydratase 2 (sdaB, PA5379); Low specificity L-threonine aldolase (ltaE, PA0902); Lysine-sensitive aspartokinase 3 (lysC, PA0904); NADP-dependent L-serine/L-allo-threonine dehydrogenase ydfG (ydfG, PA4907); Phosphoserine aminotransferase (serC, PA3167); Serine hydroxymethyltransferase (glyA, PA4602); Threonine dehydratase biosynthetic (ilvA, PA1326); Threonine synthase (thrC, PA3735); Tryptophan synthase alpha chain (trpA, PA0035); Tryptophan synthase beta chain (trpB, PA0036)

## Metabolites
2-Aminoacrylic acid; 2-Aminobut-2-enoate; 2-Ketobutyric acid; 2-Oxo-3-hydroxy-4-phosphobutanoic acid; 2-Phospho-D-glyceric acid; 3-Phospho-D-glycerate; 5,10-Methylene-THF; 5-Aminolevulinic acid; ADP; Acetaldehyde; Acetyl-CoA; Adenosine triphosphate; Aldehyde; Aminoacetone; Ammonia; Betaine; Betaine aldehyde; Carbon dioxide; Choline; Coenzyme A; Cytidine monophosphate; D-2-Hydroxyglutaric acid; D-Glyceraldehyde 3-phosphate; D-Serine; Glyceric acid; Glycine; Glycolate; Glyoxylic acid; Hydrogen ion; Hydrogen peroxide; Hydroxypyruvic acid; Indole; Indoleglycerol phosphate; L-2-Amino-3-oxobutanoic acid; L-Allothreonine; L-Aspartate-semialdehyde; L-Aspartic acid; L-Aspartyl-4-phosphate; L-Cystathionine; L-Cysteine; L-Glutamate; L-Homoserine; L-Serine; L-Threonine; L-Tryptophan; NAD; NADH; NADP; NADPH; O-Phospho-4-hydroxy-L-threonine; O-Phosphohomoserine; Oxygen; PS(16:0/16:0); Phosphate; Phosphohydroxypyruvic acid; Phosphoserine; Pyruvaldehyde; Pyruvic acid; Tetrahydrofolic acid; Water; alpha-Ketoglutarate

## Reactions of these enzymes among the pathway's metabolites
1. L-Aspartic acid + Adenosine triphosphate => Adenosine diphosphate + L-Aspartyl-4-phosphate + ADP; enzyme: Lysine-sensitive aspartokinase 3 (lysC)
2. Tetrahydrofolic acid + L-Serine <=> 5,10-Methylene-THF + Glycine + Water; enzyme: Serine hydroxymethyltransferase (glyA)